Serotonin HTR1 group and FOS pathway (part 1 of 5)
Homo sapiens pathway, WikiPathways WP722
Classified as: serotonin signaling pathway

This pathway depicts the downstream signaling of serotonin via the receptors 1 group, resulting in the production of FOS via ELK-SRF and CREB1. This pathway also shows the downstream signaling of serotonin via receptor 2A, resulting in the activation of STAT3.

Steps of the pathway (the order is not curated; it follows the arrows of the diagram):
1. Serotonin binds HTR1A (Binding HTR1A ---- serotonin; These observations suggested that serotonergic nerves or other cell types in the saphenous vein are activated by field stimulation to release serotonin, which in turn activates presynaptic 5-HT 1A receptors on adrenergic neurons to effect norepinephrine release; PMID 12361670)
2. Serotonin binds HTR1B (Binding HTR1B ---- serotonin; Serotonin treatment of these cells has been reported to inhibit forskolin-stimulated cAMP accumulation in the 5-HT 1B -expressing cells, but not the parental HeLa cells (Hamblin et al., 1992 ).; PMID 9391009)
3. Serotonin binds HTR1D (Binding HTR1D ---- serotonin; [3H]5-HT binding, in the presence of pindolol (to block 5-HT1A and 5-HT1B receptors) and mesulergine (to block 5-HT1C receptors), was specific, saturable, reversible, and of high affinity.; PMID 3141589)
4. Serotonin binds HTR1E (Binding HTR1E ---- serotonin; Among the seven classes of serotonin (5-hydroxytryptamine, 5-HT) receptors which have been identified to date, the 5-HT(1) class is comprised of five receptor types, with the 5-HT(1A), 5-HT(1B) and 5-HT(1D) characterized by a high affinity for 5-carboxamido-tryptamine, the 5-HT(1E) and 5-HT(1F) characterized by a low affinity for this synthetic agonist, and all five having a nanomolar affinity for the endogenous indolamine ligand.; PMID 14965240)
5. Serotonin binds HTR1F (Binding HTR1F ---- serotonin,; Among the seven classes of serotonin (5-hydroxytryptamine, 5-HT) receptors which have been identified to date, the 5-HT(1) class is comprised of five receptor types, with the 5-HT(1A), 5-HT(1B) and 5-HT(1D) characterized by a high affinity for 5-carboxamido-tryptamine, the 5-HT(1E) and 5-HT(1F) characterized by a low affinity for this synthetic agonist, and all five having a nanomolar affinity for the endogenous indolamine ligand.; PMID 14965240)
6. Serotonin leads to HTR2A (Direct Regulation serotonin --+> HTR2A; 8808177 (Organ: blood vessel, CellType: neural) Stimulation of the 5-HT2A receptors by serotonin has been reported to exert an excitatory effect on neocortical neurons in rats and mice, to facilitate ischaemia-induced release of excitatory amino acids and to mediate the vasomotor constrictor component of the response of blood vessels to 5-HT. 5-HT2A receptor antagonists have, therefore, been proposed as potential protectants against the effects of cerebral ischaemia. 14654098 (Organ: hippocampal, CellType: neural) High doses of 5-HT also recruited both 5-HT2 and 5-HT3 receptors, causing an increase in the rate and amplitude of sIPSCs. cOA (1 microM), in the presence of Y 25130, failed to potentiate the 5-HT2 receptor induced enhancement of sIPSCs. 11157082 Since 5-HT enhances GABA release ( Liu and Alreja 1997 ), 5-HT2A receptor blockade of clozapine may directly reduce pallidal GABA release. 10431683 Mirtazapine is an atypical antidepressant with alpha 2 adrenergic antagonist and serotonin 5-HT2 and 5-HT3 receptor-blocking activity. 8627578 Neomycin (3 mM) inhibited maximal 5-HT-induced contraction by approximately 50% without inhibiting [3H]5-HT binding to 5-HT2A receptors. 9016798 (Tissue: crypt) Superfusing 5-HT (10 microM) in the bath solution increased both K+ and Cl- currents, which were antagonized by the presence of ketanserin (1 microM), a selective 5-HT2A antagonist, in the bath solution. 9272731 (Tissue: mesangia) The L-type channel blocker verapamil, however, dose-dependently (0.1-10 microM) and specifically inhibited 5-HT-elicited Ca2+ signals by interference with binding of 5-HT to 5-HT2A receptors. 5-HT-mediated Ca2+ release was reduced by 80% when protein kinase C was activated by the phorbolester TPA (0.1 microM).; PMID 8808177, 14654098, 11157082, 10431683, 8627578, 9016798, 9272731)
7. HTR1A binds GNAI3 (Binding GNAI3 ---- HTR1A; Taken together, these data show that low but not high concentrations of high-efficacy 5-HT(1A) agonists direct receptor signaling to Galpha(i3). In contrast, partial agonists favor h5-HT(1A) receptor signaling to Galpha(i3) over a wide concentration range, whereas inverse agonists inhibit constitutive Galpha(i3) activation.; PMID 12181435)
8. GNAI3 stimulates Gb/g (MolTransport GNAI3 --+> Gb/g)
9. Gb/g stimulates PI3K (PIK3CA) (DirectRegulation Gb/g --+> PI3K; 11879201 Type IB phosphoinositide 3OH-kinase (PI3K) is activated by G-protein betagamma subunits (Gbetagammas). 10642513 A novel p110gamma PI-3K was reported to be activated by G(i)-coupled receptors via Gbetagamma subunits. 11400324 Recent studies have demonstrated that PI3-Kinase can be activated by G beta gamma, but not by G alpha subunit. 11673483 Gbetagamma coimmunoprecipitated with PLCbeta and phosphatidylinositol 3-kinase. 14575867 (CellType: melanophore) In Xenopus aggregation, we suggest that melatonin stimulation of the Mel1c receptor via G(beta gamma) activates PI3-K that, directly or indirectly via MAPK, activates PDE. 7896797 (CellType: platelet) Recent reports indicate that cytosolic PI 3-Ks can also be activated by the beta gamma subunits of heterotrimeric G-proteins (G beta gamma). 12181454 Moreover, it is generally accepted that Getagamma is involved in PI3K activation (Clapham and Neer, 1997 ; Vanhaesebroeck et al., 1997 ). 12796499 It should be noted that it has been well established that PI3K can be activated by the Getagamma-coupled signaling pathway ( 23 – 25 ). 12529253 (Tissue: egg) Moreover, it is generally accepted that Getagamma is involved in PI3K activation ( 1 , 15 ). 10788495 Identity and purity of recombinant PI3Ks, PLC isozymes, and Getagamma dimers.; PMID 11879201, 10642513, 11400324, 11673483, 14575867, 7896797, 12181454, 12796499, 12529253, 10788495)
10. Gb/g stimulates PLC (DirectRegulation Gb/g --+> PLC; Activation of Gi/o-coupled receptors induces dissociation of Galpha from Getagamma, which activates phospholipase C and a resultant generation of the second messengers D - myo -inositol 1,4,5-trisphosphate and diacylglycerol, leading to activation of protein kinase C (PKC).; PMID 11959661)
11. PLC stimulates 1,2-Diacetin (ChemicalReaction 1,2-Diacetin; PLC; 1,4,5-Insp3,; The PLC that hydrolyzes PC-PLC generates the products phosphocholine and DAG.; PMID 14697674)
12. PLC stimulates 1,4,5-Insp3 (ChemicalReaction 1,2-Diacetin; PLC; 1,4,5-Insp3; The PLC that hydrolyzes PC-PLC generates the products phosphocholine and DAG.; PMID 14697674)
13. 1,2-Diacetin stimulates PKC (PRRT2) (DirectRegulation 1,2-Diacetin --+> PKC; The "conventional" PKC isoforms ( , ?1, ?II, and ) are regulated by DAG, which binds the C1 domain, and by Ca2+, which binds the C2 domain.; PMID 12972622)
14. 1,2-Diacetin stimulates RASGRF1 (DirectRegulation 1,2-Diacetin --+> RASGRF1; RasGRP3 localization and activity is regulated by DAG, and this interaction is mimicked by the phorbol ester PMA.; PMID 15572660)
15. 1,2-Diacetin stimulates RASGRP1 (dashed line; Regulation 1,2-Diacetin --+> RASGRP1,; 11880369 Diacylglycerol has been shown to regulate RasGRP subcellular location and catalytic activity ( 8 , 15-17 ). 15879121 Y775 and Y783 are therefore identified as the primary regulatory tyrosines for both the IP 3 -mediated Ca 2+ flux and the DAG-mediated activation of the PKC/RasGRP pathway. 17492052 (CellType: platelet) We have recently identified Ca 2+ and diacylglycerol-regulated guanine nucleotide exchange factor I (CalDAG-GEFI; also referred to as RasGRP2) as crucial for [?] 3 integrin activation in platelets ( 15 ). 11395491 (CellType: t cell) IP 3 binds receptors that regulate the release of stored Ca 2+ , whereas DAG is required to activate proteins such as protein kinase C and Ras guanyl nucleotide releasing protein (RasGRP) ( 17-19 ). 15795236 (CellType: t cell) An increase in inositol ( 1 , 4 , 5 ) tris phosphate levels results in release of calcium from intracellular stores, whereas increased diacylglycerol results in stimulation of PKC and RasGRP (for review see reference 30 ). 11292831 (CellLineName: PC12D) Together, these data define a novel signaling pathway for M 1 mAChR , where increases in Ca 2+ and diacylglycerol stimulate the sequential activation of CalDAG-GEFI , Rap1, and B-Raf, resulting in the activation of MEK and ERK1/2. 14532295 (CellType: b cell, CellLineName: ramos) Conversely, diacylglycerol both activates RasGRP1 and causes the activation and translocation of diacylglycerol kinase, which abrogates the activation of the GRP protein ( 43 , 44 ). 14557275 (CellLineName: MOCK) In this regard, it has been reported that DAG kinase zeta phosphorylates specifically localized DAG molecules, thereby controlling the activation of the DAG-activated signaling protein RasGRP and H-Ras ( 20 ). 11257115 (CellLineName: Rat2) It is important then that cells regulate the DAG that activates RasGRP. 11352924 (Organ: brain) DAG produced in response to these external stimuli activates PKC and the guanine nucleotide exchange factors vav and RasGRP ( 39 , 40 ).; PMID 11880369, 15879121, 17492052, 11395491, 15795236, 11292831, 14532295, 14557275, 11257115, 11352924)
16. PKC (PRRT2) stimulates RAP1A (Regulation PKC --+> RAP1A; 10629034 (CellType: platelet) Here we show that thrombin induces a second phase of Rap1 activation, which is mediated by protein kinase C (PKC). 15078882 (CellType: platelet) Intracellular Ca2+ and protein kinase C have been proposed to mediate agonist-induced Rap1B activation in platelets ( 10 , 11 ).; PMID 10629034, 15078882)
17. RAP1A stimulates BRAF (DirectRegulation RAP1A --+> BRAF; 15064721 Our study further showed that the E1/4 cell-specific B-Raf activity was stimulated by PLC gamma and subsequent Rap1 activation. 10854065 (CellType: spermatid) Moreover, in mouse spermatids, i.e., the haploid cytodifferentiating cells, a so far unidentified protein complex formed by endogenous Rap1/B-Raf/14-3-3 theta can be coimmunoprecipitated. 11950876 Rap1, a Ras-related G protein, has been reported to activate B-Raf but to inhibit Raf-1 (Vossler et al., 1997 ). 12855697 (Tissue: lymph, CellType: t cell) Recent studies indicate that Rap1 activates B-Raf by recruiting B-Raf to the membrane. 15572664 By recruiting a different set of adapter proteins, TrkA causes an activation of Rap-1 that stimulates B-Raf. 12446733 In contrast to Raf-1, B-Raf is activated by Rap1. 12351703 Activation of G o releases Rap1-GTPase activating protein to inhibit Rap1- induced B-Raf activation ( 65 ), providing an appealing mechanism for G o-mediated D2S action. 14963045 (Organ: gastric, Tissue: epithelia) Rap1 activates B-Raf and subsequently induces sustained Erk activation by a growth factor. 9094716 (CellType: neural, CellLineName: PC 12) Rap1, activated by mutation or by the cAMP-dependent protein kinase PKA, is a selective activator of B-Raf and an inhibitor of Raf-1. 10976102 (CellType: fibroblast, CellLineName: Swiss 3T3) Rap1 then activates B-Raf and thereby MEK and ERK ( 38 , 53-55 ).; PMID 15064721, 10854065, 11950876, 12855697, 12446733, 12351703, 14963045, 9094716, 10976102, 15572664)
18. RAP1A modifies CREB1 (ProtModification PKC --+> CREB1; 15814901 Later, Xie and Rothstein showed that PKC phosphorylates CREB on Ser133 in B cells [ 41 ]. 15262987 In favor of this possibility, CREB has been shown to be phosphorylated by PKC in vitro ( 16 ). 11591753 Several pieces of evidence suggest that PKC can phosphorylate CREB directly. 11574420 Phosphorylation of CREB by PKC was reported to increase the binding of CREB to CRE in vitro and to stimulate CREB homodimerization or heterodimer complex formation with ATF-1, a transcription factor that shares many structural properties with CREB ( 37 , 38 , 39 , 40 ).; PMID 11574420, 15814901, 11591753, 15262987)
19. BRAF modifies MAP2K2 (ProtModification BRAF --+> MAP2K2,; 12801936 (Organ: pituitar, Tissue: epithelia) ERKs are activated by the mitogen-activated protein kinase kinases, MEK1 and MEK2, which are activated by the MEK kinases, Raf-1, A-Raf, and B-Raf. 10783132 (Organ: lung, Tissue: epithelia) Raf-1 and B-Raf are serine/threonine-protein kinases that selectively phosphorylate and activate MEK1 and MEK2 ( 22 ). 8621389 Raf-1 and B-Raf are serine/threonine-protein kinases that selectively phosphorylate and activate MEK 1 and MEK 2( 14 , 15 , 16 , 17 ) . 12351703 Next, actions of the D2 receptor on c-Raf and B-Raf, which phosphorylate MEK1/2, were examined (Fig. 10 ). 8668348 We show that, consequently, B-Raf interacts with MEK-1 and MEK-2 with a better affinity than does c-Raf-1, thus strengthening the notion that B-Raf is a stronger MEK activator than c-Raf-l. 15153095 (CellType: neural) In addition, MEK1/2 can be activated by B-Raf, a neuron-enriched isoform of Raf, which is in turn activated by a cAMP-responsive Ras homologue called Rap-1 [ 41 ]. 9733801 (CellLineName: COS I) A , quantitative analysis of the interaction of Raf-1 and B-Raf with MEK-1 and MEK-2 in the yeast two-hybrid system. 12738761 Next, actions of the D2 receptor on c-Raf and B-Raf, which phosphorylate MEK1/2, were examined (Fig. 10 ).; PMID 12801936, 10783132, 8621389, 12351703, 8668348, 15153095, 9733801, 12738761)
20. BRAF modifies MAP2K1 (ProtModification BRAF --+> MAP2K1,; 12167697 Reactions were immunoblotted as indicated. (B) The reactions were identical to those for panel A, except that recombinant WT-MEK1 activated by recombinant B-Raf in vitro was used to phosphorylate the immunoprecipitated ERKs. 12351703 V., Calleja V., Scimeca J.-C., Filloux C., Calothy G. and Van Obberghen E. (1995) Regulation of the MAP kinases cascade in PC12 cells: B-Raf activates MEK-1 (MAP kinase or ERK kinase) and is inhibited by cAMP. 15153095 In addition, MEK1/2 can be activated by B-Raf, a neuron-enriched isoform of Raf, which is in turn activated by a cAMP-responsive Ras homologue called Rap-1 [ 41 ]. 14570902 The activated Ras and Rap1 stimulate sequential activation of Raf serine/threonine kinases C-Raf and B-Raf, respectively, which in turn activate MEK1/ERKs. 7559496 We also showed that B-Raf interacts in vivo with Mek-1 and phosphorylates this protein on both serine 218 and 222( 25 ) . 15572664 Activated B-Raf activates MEK1, which in turn phosphorylates and activates ERK1/2 for a sustained period. 8668348 We show that, consequently, B-Raf interacts with MEK-1 and MEK-2 with a better affinity than does c-Raf-1, thus strengthening the notion that B-Raf is a stronger MEK activator than c-Raf-l. 7731720 However, there has been no evidence for a direct interaction between B-Raf and Mek-1. 12218141 (CellType: neutrophil) This is consistent with other findings that C5a causes the activation of Raf-1 and B-Raf, which are upstream stimulators of MEK-1 in human neutrophils, with a peak of activation at 5 min, followed by suppressed activation thereafter ( 38 ).; PMID 9361191, 12167697, 12351703, 15153095, 14570902, 7559496, 15572664, 8668348, 7731720, 12218141)
21. MAP2K2 modifies MAPK1 (ProtModification MAP2K2 --+> MAPK1; MedLine Reference 11238126:1108 Sentence MEK-1/2 activation correlated with ERK-1/2 activation in 7 of 14 AML cell lines and 2 of 5 CML cell lines. Journal Blood Journal Reference v97 i6 p1823 (2001) Journal Link http://www.bloodjournal.org/cgi/content/full/97/6/1823 CellLineName AML Source Ariadne Pathways -------------------------------------------------------------------------------- MedLine Reference 10650934:1110 Sentence Cells were pretreated for 30 min with 10 µM PD98059, an inhibitor of MEK1 and -2, the MAPK kinases that are responsible for activation of ERK1 and -2. Journal Endocrinology Journal Reference v141 i2 p544 (2000) Journal Link http://endo.endojournals.org/cgi/content/full/141/2/544 Source Ariadne Pathways -------------------------------------------------------------------------------- MedLine Reference 11108712:1201 Sentence Finally, because MEK1 and MEK2 activate ERK , we assayed for ERK activity in the presence of the MEK inhibitor PD 98059 (Fig. 6 D ). Journal J. Biol. Chem Journal Reference v276 i10 p7586 (2001) Journal Link http://www.jbc.org/cgi/content/full/276/10/7586 CellType osteoblast Source Ariadne Pathways -------------------------------------------------------------------------------- MedLine Reference 10747974:1181 Sentence PD 98059 and U0126 specifically inhibit MEK1 and MEK2, the kinases that phosphorylate ERK, but have no effect on other kinases including SAPK/JNK ( 56 , 57 ). Journal J. Biol. Chem Journal Reference v275 i21 p16064 (2000) Journal Link http://www.jbc.org/cgi/content/full/275/21/16064 Tissue epithelia Organ gastric Source Ariadne Pathways -------------------------------------------------------------------------------- MedLine Reference 12225966:1161 Sentence We have recently reported that inhibition of muscle MAPKK1/2 (MEK1/2) abolishes isoproterenol-stimulated NKCC activity and ERK1/2 phosphorylation ( 31 ). Journal Cell Phys Journal Reference v283 i4 pC1025 (2002) Journal Link http://ajpcell.physiology.org/cgi/content/full/283/4/C1025 Tissue muscle Source Ariadne Pathways -------------------------------------------------------------------------------- MedLine Reference 12393899:1082 Sentence To inhibit the ERK1/2 pathway, we applied PD98059, an inhibitor of MKK1 and MKK2 ( 30 ), which are upstream kinases that phosphorylate and activate ERK1/2. Journal J. Biol. Chem Journal Reference v277 i51 p49577 (2002) Journal Link http://www.jbc.org/cgi/content/full/277/51/49577 Tissue cortex CellType neural Source Ariadne Pathways MedLine Reference 12839832:1143 Sentence U-0126 is a selective inhibitor of the MAPK kinase MEK1/2, which directly activates ERK1/2 ( 13 ,
50 ). Journal Cell Phys Journal Reference v285 i5 pC1122 (2003) Journal Link http://ajpcell.physiology.org/cgi/content/full/285/5/C1122 Source Ariadne Pathways -------------------------------------------------------------------------------- MedLine Reference 10891480:1248 Sentence In contrast to its effect on HA-MEK1, the kinase-inactive mutant PKCetaKR did not block MEK2E-induced HA-ERK2 activation (Fig. 5 C). Journal Mol. Cell. Biol Journal Reference v20 i15 p5392 (2000) Journal Link http://mcb.asm.org/cgi/content/full/20/15/5392 Source Ariadne Pathways -------------------------------------------------------------------------------- MedLine Reference 12623839:1052 Sentence Mkk1 and Mkk2 phosphorylate Erk kinases in the Thr-Glu-Tyr motif; Mkk3, Mkk4, and Mkk6 phosphorylate p38 kinases in the Thr-Gly-Tyr motif, while Mkk4 and Mkk7 regulate dual phosphorylation of JNK kinases in the Thr-Pro-Tyr motif ( Table 2 ). Journal Blood Journal Reference v101 i12 p4667 (2003) Journal Link http://www.bloodjournal.org/cgi/content/full/101/12/4667 Source Ariadne Pathways -------------------------------------------------------------------------------- MedLine Reference 11038347:1040 Sentence The specificity of MEK1/2 inhibition was achieved by using two different MEK inhibitors, and by the additional use of transdominant-negative mutants, which inhibit MEK/ERK activation. Journal J. Biol. Chem Journal Reference v275 i50 p38953 (2000) Journal Link http://www.jbc.org/cgi/content/full/275/50/38953 Source Ariadne Pathways; PMID 11238126, 15103690, 11108712, 10747974, 12225966, 12393899, 10891480, 12623839, 11038347, 12839832)
22. MAP2K2 modifies MAPK3 (ProtModification MAP2K2 --+> MAPK3; MedLine Reference 11983682:1198 Sentence Hippocampal neurons were treated with UO126, an inhibitor of MEK1 and MEK2, which can activate ERK1 and ERK2. Journal J. Biol. Chem Journal Reference v277 i27 p24676 (2002) Journal Link http://www.jbc.org/cgi/content/full/277/27/24676 Organ hippocampal CellType neural Source Ariadne Pathways -------------------------------------------------------------------------------- MedLine Reference 9927426:1014 Sentence Both p42 and p44MAPK are activated by dual phosphorylation on a threonine and a tyrosine residue, achieved by the dual-specificity kinase MKK1/2. Journal EMBO Journal Reference v18 i3 p664 (1999) Journal Link http://embojournal.npgjournals.com/cgi/content/full/18/3/664 CellType fibroblast CellLineName PC 12 Source Ariadne Pathways -------------------------------------------------------------------------------- MedLine Reference 11238126:1108 Sentence MEK-1/2 activation correlated with ERK-1/2 activation in 7 of 14 AML cell lines and 2 of 5 CML cell lines. Journal Blood Journal Reference v97 i6 p1823 (2001) Journal Link http://www.bloodjournal.org/cgi/content/full/97/6/1823 CellLineName AML Source Ariadne Pathways -------------------------------------------------------------------------------- MedLine Reference 10650934:1110 Sentence Cells were pretreated for 30 min with 10 µM PD98059, an inhibitor of MEK1 and -2, the MAPK kinases that are responsible for activation of ERK1 and -2. Journal Endocrinology Journal Reference v141 i2 p544 (2000) Journal Link http://endo.endojournals.org/cgi/content/full/141/2/544 Source Ariadne Pathways -------------------------------------------------------------------------------- MedLine Reference 12584202:1152 Sentence Because MEK1/2 phosphorylates and activates p42/p44MAPK, the inhibitor would be expected to inhibit the phosphorylation of p42/p44MAPK and their downstream targets. Journal J. Biol. Chem Journal Reference v278 i17 p14753 (2003) Journal Link http://www.jbc.org/cgi/content/full/278/17/14753 Source Ariadne Pathways -------------------------------------------------------------------------------- MedLine Reference 12832465:1147 Sentence All together, these results indicated that MEK2 is not essential for cell proliferation and ERK1/ERK2 activation in response to mitogens. Journal Mol. Cell. Biol Journal Reference v23 i14 p4778 (2003) Journal Link http://mcb.asm.org/cgi/content/full/23/14/4778 Source Ariadne Pathways -------------------------------------------------------------------------------- MedLine Reference 11080204:1217 Sentence Activated Raf phosphorylates the MAP kinase kinases MEK1 and MEK2,
which subsequently activate ERK1 and ERK2. Journal J. Neurochem Journal Reference v75 i6 p2511 (2000) Journal Link http://www.blackwell-synergy.com/servlet/useragent?func=showIssues&code=jnc CellType fibroblast CellLineName PC12-E2 Source Ariadne Pathways -------------------------------------------------------------------------------- MedLine Reference 12242299:1278 Sentence Neither LY-294002 nor wortmannin significantly affected the phosphorylation of ERK1/2 or MKK1/2 (Fig. 9A ), indicating that ERK activation is not controlled by PI3K signaling. Journal Mol. Cell. Biol Journal Reference v22 i20 p7226 (2002) Journal Link http://mcb.asm.org/cgi/content/full/22/20/7226 CellLineName HeLa Source Ariadne Pathways -------------------------------------------------------------------------------- MedLine Reference 12730329:1047 Sentence Two upstream dual specificity enzyme kinases MEK1/MEK2 (MAPKKs) phosphorylate threonine and tyrosine residues of ERK1/2 and initiate an ultrasensitive downstream phosphorylation cascade ( 25 ). Journal Mol. Endocrin Journal Reference v17 i8 p1593 (2003) Journal Link http://mend.endojournals.org/cgi/content/full/17/8/1593 Source Ariadne Pathways -------------------------------------------------------------------------------- MedLine Reference 12496361:1025 Sentence Activated Ras associates with Raf that phosphorylates and activates the mitogen-activated protein (MAP) kinase kinases MEK1 and MEK2, which in turn phosphorylate the MAP kinases ERK1 and ERK2. Journal Mol. Cancer Res Journal Reference v1 i2 p147 (2002) Journal Link http://mcr.aacrjournals.org/cgi/content/full/1/2/147 Tissue nerve CellType neural Source Ariadne Pathways; PMID 11983682, 9927426, 11238126, 15103690, 12584202, 12832465, 11080204, 12242299, 12496361, 12730329)
23. MAPK1 modifies RPS6K
24. MAPK1 modifies MAPKAPK2 (ProtModification MAPK1 --+> MAPKAPK2; MedLine Reference 10625698:1034 Sentence Activated MAPK interacts with a number of downstream targets, including the p90 ribosomal S6 kinase (p90 Rsk ) ( 19 ) and MAPK-activated protein kinase-2 (MAPKAP-K2 ) ( 20 , 21 ), which are activated by ERK1/2 and p38 MAPK , respectively. Journal J. Biol. Chem Journal Reference v275 i2 p1457 (2000) Journal Link http://www.jbc.org/cgi/content/full/275/2/1457 Organ ventricle CellType myocyte Source Ariadne Pathways -------------------------------------------------------------------------------- MedLine Reference 8846784:6 Sentence In contrast, full-length GST-MAPKAP kinase-2 was phosphorylated at Thr25 (and not activated) by p42 MAPK, suggesting a role for the N-terminal domain in specifying activation by RK in vivo. CellLineName KB Source Ariadne Pathways -------------------------------------------------------------------------------- MedLine Reference 14499342:7 Sentence ERK phosphorylated MK2 in vitro and activated MK2 in f-methionyl-leucyl-phenylalanine (FMLP)-stimulated neutrophils. CellType neutrophil Source Ariadne Pathways -------------------------------------------------------------------------------- MedLine Reference 8900202:1138 Sentence MBP is an efficient substrate for ERK1 and ERK2, whereas GST-cJun (1-169) includes the activating phosphorylation sites Ser-63 and Ser-73, which have been shown to be phosphorylated by SAPK/JNK but not by ERK1, ERK2, or p38 HOG1 ( 3 ). 2 Similarly, hsp27 is an efficient substrate for MAPKAPK2, which in turn is predominantly activated by p38 HOG1, although MAPKAPK2 can also be phosphorylated in vitro by ERK1 and ERK2 ( 29 , 30 ). -- Fig. 2. Journal J. Biol. Chem Journal Reference v271 i43 p27107 (1996) Journal Link http://www.jbc.org/cgi/content/full/271/43/27107 CellLineName Pam 212 Source Ariadne Pathways -------------------------------------------------------------------------------- MedLine Reference 8798679:1021 Sentence Although p42 MAPK can also phosphorylate and activate MAPKAP kinase-2 in vitro , the MAPK pathway is not activated by these stresses; conversely, activation of the MAPK pathway is not associated with activation of MAPKAP kinase-2 ( 9 , 11 ). Journal J. Biol. Chem Journal Reference v271 i40 p24313 (1996) Journal Link http://www.jbc.org/cgi/content/full/271/40/24313 Source Ariadne Pathways -------------------------------------------------------------------------------- MedLine Reference 10022874:1302 Sentence The MAP kinase-activated protein kinases, Rsk and MAPKAPK-2, are similarly phosphorylated in their T loops by ERK and p38, respectively ( 2 ,
8 ). Journal Mol. Cell. Biol Journal Reference v19 i3 p1871 (1999) Journal Link http://mcb.asm.org/cgi/content/full/19/3/1871 Source Ariadne Pathways -------------------------------------------------------------------------------- MedLine Reference 12649327:1050 Sentence Both ERK and p38 can phosphorylate CREB via several downstream kinases including MSK1 for ERK and p38, p90RSK for ERK, and MAPKAPK2 for p38 ( 12 , 14 , 26 ). Journal Mol. Endocrin Journal Reference v17 i6 p1131 (2003) Journal Link http://mend.endojournals.org/cgi/content/full/17/6/1131 Source Ariadne Pathways -------------------------------------------------------------------------------- MedLine Reference 14688255:1134 Sentence This co-expression system was used previously in our laboratory to activate GST-RSK CTD ( 21 ), and ERK2 has been reported to activate MK2 ( 26 ). Journal J. Biol. Chem Journal Reference v279 i11 p10176 (2004) Journal Link http://www.jbc.org/cgi/content/full/279/11/10176 Source Ariadne Pathways -------------------------------------------------------------------------------- MedLine Reference 8995385:1254 Sentence First, LY294002, which inhibited Erk-1 and 2 but not p38, failed to inhibit MAPKAPK-2. Journal J. Biol. Chem Journal Reference v272 i2 p937 (1997) Journal Link http://www.jbc.org/cgi/content/full/272/2/937 CellType leukocyte Source Ariadne Pathways -------------------------------------------------------------------------------- MedLine Reference 11463795:1195 Sentence With respect to alternative non-PLD/PA mechanisms whereby ERK could conceivably activate PKC-eta/ , it has been reported that ERK-activated MAPK-activated kinase-2 ( 34 , 35 ) and MSK-1 ( 36 ) can act like PDK-1 and/or PDK-2 and phosphorylate PKB on serine 308 and threonine 473 residues. Journal J. Biol. Chem Journal Reference v276 i38 p35537 (2001) Journal Link http://www.jbc.org/cgi/content/full/276/38/35537 Tissue skeletal muscle CellType adipocyte Source Ariadne Pathways; PMID 11463795, 10625698, 8846784, 14499342, 8900202, 8798679, 10022874, 15151905, 17005849, 12649327)
25. MAPK1 modifies ELK1 (ProtModification MAPK1 --+> ELK1; -------------------------------------------------------------------------------- MedLine Reference 11454682:1161 Sentence Activated ERK1/2 phosphorylated Elk-1, which involves in the induction of the growth-related genes, suggesting that stimulative effects of low-dose irradiation were mediated by ERK1/2 activation. Journal Cancer Res Journal Reference v61 i14 p5396 (2001) Journal Link http://cancerres.aacrjournals.org/cgi/content/full/61/14/5396 Source Ariadne Pathways -------------------------------------------------------------------------------- MedLine Reference 10444401:1223 Sentence Once in the nucleus, ERK can phosphorylate and activate transcription factors such as TCF/ELK-1, resulting in c-Fos production and AP-1 complex formation ( 13 , 15 ). Journal Cell Phys Journal Reference v277 i2 pC253 (1999) Journal Link http://ajpcell.physiology.org/cgi/content/full/277/2/C253 Source Ariadne Pathways -------------------------------------------------------------------------------- MedLine Reference 11090049:1273 Sentence Therefore, it has been proposed that Elk1-dependent gene activation can occur independently of SRE/SRF if it can bind to the promoter efficiently. 50 This proposition is supported by the finding that the phosphorylation of Elk1 by ERK2 increases its ability to bind to DNA without interacting with SRF 54 , 55 and by the fact that Elk1 binding is facilitated in transfection experiments with a reporter gene containing multiple high-affinity Elk1 binding sites 40 , 56 or phosphorylation in its C-terminus. 55 , 57 Even though the 9E3/cCAF promoter does not contain an SRE, Elk1 binds to the Elk1 elements and activates transcription, suggesting that thrombin-induced Elk1 activation does not require cooperation with SRF. Journal Blood Journal Reference v96 i12 p3696 (2000) Journal Link http://www.bloodjournal.org/cgi/content/full/96/12/3696 Tissue smooth muscle Organ umbilical vein CellType fibroblast Source Ariadne Pathways -------------------------------------------------------------------------------- MedLine Reference 11812784:1038 Sentence Activated ERK1/2 phosphorylated Elk-1, which involves in the induction of the growth-related genes, suggesting that stimulative effects of low-dose irradiation were mediated by ERK1/2 activation. Journal EBM Journal Reference v277 i15 p12532 (2002) Journal Link http://www.blackwell-synergy.com/links/doi/10.1046/j.1471-4159.2002.01075.x/full/ Tissue stroma Organ renal CellType b cell CellLineName JEG3 Source Ariadne Pathways -------------------------------------------------------------------------------- MedLine Reference 10463587:1029 Sentence MAP kinase (MAPK/ERK) phosphorylates Elk-1, which is part of the ternary complex factor that binds to the serum response element in the fos promotor; JNK phosphorylates c-Jun, Elk-1, and ATF-2;
and p38 kinase phosphorylates both ternary-complex-factor /Elk-1 and ATF-2. Journal Cancer Res Journal Reference v59 i16 p3935 (1999) Journal Link http://cancerres.aacrjournals.org/cgi/content/full/59/16/3935 Source Ariadne Pathways -------------------------------------------------------------------------------- MedLine Reference 11520792:1024 Sentence TCFs, such as Elk-1, Sap-1, and Fli-1, are targets of the MAPK pathway. 36 , 37 Our data indicated that phosphorylation of Elk-1 by the MEK-ERK1/2 pathway induces Egr-1 expression in LPS-stimulated monocytes and subsequent TF gene expression. Journal Blood Journal Reference v98 i5 p1429 (2001) Journal Link http://www.bloodjournal.org/cgi/content/full/98/5/1429 CellType monocyte Source Ariadne Pathways -------------------------------------------------------------------------------- MedLine Reference 12495932:1207 Sentence In summary, this study has demonstrated, in a rat in vivo model, that both serpentine and amphibole asbestos fibers induced protracted phosphorylation of intrapulmonary ERK proteins and upregulated Elk-1 phosphorylation by ERK. Journal AJRCMB Journal Reference v28 i1 p51 (2003) Journal Link http://ajrcmb.atsjournals.org/cgi/content/full/28/1/51 Source Ariadne Pathways --------------------------------------------------------------------------------; PMID 10463587, 11520792, 12495932, 11090049, 11812784, 11454682, 11441089)
26. RPS6K modifies CREB1 (MedLine Reference 12842874:1221 Sentence Several other kinases such as CKII, MAPK, PKC, and CaMK are known to phosphorylate CREB and thereby activate CREB-dependent transcription ( 25 , 26 , 29 , 30 , 49 , 56 - 59 ). Journal J. Biol. Chem Journal Reference v278 i40 p38860 (2003) Journal Link http://www.jbc.org/cgi/content/full/278/40/38860 CellType b cell Source Ariadne Pathways -------------------------------------------------------------------------------- MedLine Reference 10931853:1209 Sentence However, others have suggested that calcium/calmodulin-dependent kinases, Ras/mitogen-activated protein kinase, and protein kinase C can phosphorylate CREB at Ser 133 ( 47-49 ). Journal J. Biol. Chem Journal Reference v275 i43 p33365 (2000) Journal Link http://www.jbc.org/cgi/content/full/275/43/33365 Source Ariadne Pathways -------------------------------------------------------------------------------- MedLine Reference 11416000:1287 Sentence CRE- binding protein (CREB) has been reported to be phosphorylated by MAP kinase-activated protein kinase, possibly through p70S6K, as well as cAMP kinase ( 35 , 36 ). Journal Endocrinology Journal Reference v142 i7 p2811 (2001) Journal Link http://endo.endojournals.org/cgi/content/full/142/7/2811 Source Ariadne Pathways -------------------------------------------------------------------------------- MedLine Reference 10098484:1177 Sentence However, the MEK inhibitor PD98059 was not able to modulate phosphorylation of CREB at a dose that fully inhibited the phosphorylation of MAP kinase (Fig. 6b ). Journal Endocrinology Journal Reference v140 i4 p1525 (1999) Journal Link http://endo.endojournals.org/cgi/content/full/140/4/1525 Source Ariadne Pathways -------------------------------------------------------------------------------- MedLine Reference 10951185:1095 Sentence This could occur via RSK2, a protein kinase activated by MAP kinases/ERKs, that phosphorylates CREB on its activator site serine 133 [ 43 ]. Journal Eur. J. Biochem Journal Reference v267 i17 p5280.html) (2000) Journal Link http://www.ejbiochem.org/cgi/content/full/267/17/5280.h CellType dendritic Source Ariadne Pathways; PMID 12842874, 10931853, 11416000, 10951185)
27. CREB1 binds FOS (PromoterBinding CREB1 --+> FOS; Source Ariadne Pathways MedLine Reference 9528766:10034 Sentence In addition to the TCF-SRF complex, the cyclic AMP response element binding protein (CREB), which binds to three separate sequences within the c- fos promoter distinct from the SRE, appears to be required for NGF induction of c- fos transcription ( 5 , 24 ). -------------------------------------------------------------------------------- Source Ariadne Pathways MedLine Reference 9473689:5 Sentence We propose a model in which inflammation-induced phosphorylation of CREB relieves CREB repression at the DYNCRE3 site, P-CREB binds to the c-Fos promoter, and Fos/Fra, P-CREB, and P-c-Jun interact at the DYNCRE3 site to activate prodynorphin gene transcription. -------------------------------------------------------------------------------- Journal Link http://www.jimmunol.org/cgi/content/full/173/5/3557 Source Ariadne Pathways MedLine Reference 15322221:10104 Sentence The site that CREB binds to the c -fos promoter is a CRE centered on the ?57 nt. Journal J. Immunol Journal Reference v173 i5 p3557; PMID 9528766, 15322221)